Curated chemical-gene interactions, Comparative Toxicogenomics Database
Organism: Mus musculus

Effects on cell and tissue processes:
- the compound inhibits the reaction [[Rimonabant affects response to xenobiotic stimulus] which affects the susceptibility to Dronabinol] (PMID 30378732)

Compound: alpha-conotoxin BuIA, Conus bullatus (MeSH C515221)
